# References for The Transmembrane Emp24 Domain-containing Protein (TMED) Family (TC 9.B.188)

Aber, R., W. Chan, S. Mugisha, and L.A. Jerome-Majewska. (2019). Transmembrane emp24 domain proteins in development and disease. Genet Res (Camb) 101: e14.
Bartoszewski, S., S. Luschnig, I. Desjeux, J. Grosshans, and C. Nüsslein-Volhard. (2004). Drosophila p24 homologues eclair and baiser are necessary for the activity of the maternally expressed Tkv receptor during early embryogenesis. Mech Dev 121: 1259-1273.
Carney, G.E. and N.J. Bowen. (2004). p24 proteins, intracellular trafficking, and behavior: Drosophila melanogaster provides insights and opportunities. Biol Cell 96: 271-278.
Chen, F., H. Hasegawa, G. Schmitt-Ulms, T. Kawarai, C. Bohm, T. Katayama, Y. Gu, N. Sanjo, M. Glista, E. Rogaeva, Y. Wakutani, R. Pardossi-Piquard, X. Ruan, A. Tandon, F. Checler, P. Marambaud, K. Hansen, D. Westaway, P. St George-Hyslop, and P. Fraser. (2006). TMP21 is a presenilin complex component that modulates γ-secretase but not ε-secretase activity. Nature 440: 1208-1212.
Chen, X., W. Zhang, X. Han, X. Li, L. Xia, Y. Wu, and Y. Zhou. (2024). TMED3 stabilizes SMAD2 by counteracting NEDD4-mediated ubiquitination to promote ovarian cancer. Mol Carcinog 63: 803-816.
Emery, G., M. Rojo, and J. Gruenberg. (2000). Coupled transport of p24 family members. J Cell Sci 113(Pt13): 2507-2516.
Feng, L., P. Cheng, Z. Feng, and X. Zhang. (2022). Transmembrane p24 trafficking protein 2 regulates inflammation through the TLR4/NF-κB signaling pathway in lung adenocarcinoma. World J Surg Oncol 20: 32.
Han, G.H., H. Yun, J.Y. Chung, J.H. Kim, and H. Cho. (2022). Expression Level as a Biomarker of Epithelial Ovarian Cancer Progression and Prognosis. Cancer Genomics Proteomics 19: 692-702.
Holm, J.E.J., S.G. Soares, M.F. Symmons, A.S. Huddin, M.C. Moncrieffe, and N.J. Gay. (2023). Anterograde trafficking of Toll-like receptors requires the cargo sorting adaptors TMED-2 and 7. Traffic. [Epub: Ahead of Print]
Hou, W. and L.A. Jerome-Majewska. (2018). TMED2/emp24 is required in both the chorion and the allantois for placental labyrinth layer development. Dev Biol 444: 20-32.
Hou, W., S. Gupta, M.C. Beauchamp, L. Yuan, and L.A. Jerome-Majewska. (2017). Non-alcoholic fatty liver disease in mice with heterozygous mutation in TMED2. PLoS One 12: e0182995.
Kattner, A.A. (2023). When it doesn''t run in the blood(vessels) - events involved in vascular disorders. Biomed J 46: 100591.
Kondylis, V., Y. Tang, F. Fuchs, M. Boutros, and C. Rabouille. (2011). Identification of ER proteins involved in the functional organisation of the early secretory pathway in Drosophila cells by a targeted RNAi screen. PLoS One 6: e17173.
Li, Q., X. Liu, R. Xing, and R. Sui. (2023). Transmembrane p24 trafficking protein 10 (TMED10) inhibits mitochondrial damage and protects neurons in ischemic stroke via the c-Jun N-terminal kinase (JNK) signaling pathway. Exp Anim 72: 151-163.
Li, T., F. Yang, Y. Heng, S. Zhou, G. Wang, J. Wang, J. Wang, X. Chen, Z.P. Yao, Z. Wu, and Y. Guo. (2023). TMED10 mediates the trafficking of insulin-like growth factor 2 along the secretory pathway for myoblast differentiation. Proc. Natl. Acad. Sci. USA 120: e2215285120.
Li, X., Y. Wu, C. Shen, T.Y. Belenkaya, L. Ray, and X. Lin. (2015). Drosophila p24 and Sec22 regulate Wingless trafficking in the early secretory pathway. Biochem. Biophys. Res. Commun. 463: 483-489.
Liang, C., H.Y. Zhang, Y.Q. Wang, L.A. Yang, Y.S. Du, Y. Luo, T.C. Zhang, and Y. Xu. (2023). TMED2 Induces Cisplatin Resistance in Breast Cancer via Targeting the KEAP1-Nrf2 Pathway. Curr Med Sci. [Epub: Ahead of Print]
Luo, W., Y. Wang, and G. Reiser. (2011). Proteinase-activated receptors, nucleotide P2Y receptors, and μ-opioid receptor-1B are under the control of the type I transmembrane proteins p23 and p24A in post-Golgi trafficking. J Neurochem 117: 71-81.
Mota, D.C.A.M., I.A. Cardoso, R.M. Mori, M.R.B. Batista, L.G.M. Basso, M.C. Nonato, A.J. Costa-Filho, and L.F.S. Mendes. (2021). Structural and thermodynamic analyses of human TMED1 (p24γ1) Golgi dynamics. Biochimie. [Epub: Ahead of Print]
Navarro, K.G. and H.M. Chamberlin. (2023). Genetic characterization of C. elegans TMED genes. Dev Dyn. [Epub: Ahead of Print]
Nie, Z.W., Y.J. Niu, W. Zhou, D.J. Zhou, J.Y. Kim, and X.S. Cui. (2020). AGS3-dependent TGN-membrane trafficking is essential for compaction in mouse embryos. J Cell Sci. [Epub: Ahead of Print]
Paranjpe, I., P. Jayaraman, C.Y. Su, S. Zhou, S. Chen, R. Thompson, D.M. Del Valle, E. Kenigsberg, S. Zhao, S. Jaladanki, K. Chaudhary, S. Ascolillo, A. Vaid, E. Gonzalez-Kozlova, J. Kauffman, A. Kumar, M. Paranjpe, R.O. Hagan, S. Kamat, F.F. Gulamali, H. Xie, J. Harris, M. Patel, K. Argueta, C. Batchelor, K. Nie, S. Dellepiane, L. Scott, M.A. Levin, J.C. He, M. Suarez-Farinas, S.G. Coca, L. Chan, E.U. Azeloglu, E. Schadt, N. Beckmann, S. Gnjatic, M. Merad, S. Kim-Schulze, B. Richards, B.S. Glicksberg, A.W. Charney, and G.N. Nadkarni. (2023). Proteomic characterization of acute kidney injury in patients hospitalized with SARS-CoV2 infection. Commun Med (Lond) 3: 81.
Pardossi-Piquard, R., C. Böhm, F. Chen, S. Kanemoto, F. Checler, G. Schmitt-Ulms, P. St George-Hyslop, and P.E. Fraser. (2009). TMP21 transmembrane domain regulates γ-secretase cleavage. J. Biol. Chem. 284: 28634-28641.
Park, H., S.K. Seo, J.R. Sim, S.J. Hwang, Y.J. Kim, D.H. Shin, D.G. Jang, S.H. Noh, P.G. Park, S.H. Ko, M.H. Shin, J.Y. Choi, Y. Ito, C.M. Kang, J.M. Lee, and M.G. Lee. (2022). TMED3 Complex Mediates ER Stress-Associated Secretion of CFTR, Pendrin, and SARS-CoV-2 Spike. Adv Sci (Weinh) 9: e2105320.
Roberts, B.S. and P. Satpute-Krishnan. (2022). The many hats of transmembrane emp24 domain protein TMED9 in secretory pathway homeostasis. Front Cell Dev Biol 10: 1096899.
Salnikov, E.S., C. Aisenbrey, B. Pokrandt, B. Brügger, and B. Bechinger. (2019). Structure, Topology, and Dynamics of Membrane-Inserted Polypeptides and Lipids by Solid-State NMR Spectroscopy: Investigations of the Transmembrane Domains of the DQ Beta-1 Subunit of the MHC II Receptor and of the COP I Protein p24. Front Mol Biosci 6: 83.
Sun, C., Y. Zhang, Z. Wang, J. Chen, J. Zhang, and Y. Gu. (2024). TMED2 promotes glioma tumorigenesis by being involved in EGFR recycling transport. Int J Biol Macromol 262: 130055. [Epub: Ahead of Print]
Tao, Z., D. Yang, and R. Ni. (2023). Tmed10 deficiency results in impaired exocrine pancreatic differentiation in zebrafish larvae. Dev Biol 503: 43-52.
Xu, X., H. Gao, J. Qin, L. He, and W. Liu. (2015). TMP21 modulates cell growth in papillary thyroid cancer cells by inducing autophagy through activation of the AMPK/mTOR pathway. Int J Clin Exp Pathol 8: 10824-10831.
Yang, C., M. Wang, R. Huang, L. Ou, M. Li, W. Wu, and R. Lei. (2023). Circ_0108942 Regulates the Progression of Breast Cancer by Regulating the MiR-1178-3p/TMED3 Axis. Clin Breast Cancer 23: 291-301.
Zhang, X., H.H. Hao, H.W. Zhuang, J. Wang, Y. Sheng, F. Xu, J. Dou, C. Chen, and Y. Shen. (2022). Circular RNA circ_0008305 aggravates hepatocellular carcinoma growth through binding to miR-186 and inducing TMED2. J Cell Mol Med 26: 1742-1753.
Zhou, L., H. Li, H. Yao, X. Dai, P. Gao, and H. Cheng. (2023). TMED family genes and their roles in human diseases. Int J Med Sci 20: 1732-1743.